Compound: III3,IV2Fuc-nLc4Cer
KEGG compound C22476
Also called: IV2-a-Fuc,III3-a-Fuc-nLc4Cer; Ley glycolipid; Fuc-alpha1->2Gal-beta1->4(Fuc-alpha1->3)GlcNAc-beta1->3Gal-beta1->4Glc-beta1->1'Cer

Properties
* Formula: C57H99N2O31R

Pathways
* Glycosphingolipid biosynthesis - lacto and neolacto series (map00601)
* Metabolic pathways (map01100)

Networks
* Blood group carbohydrate antigen biosynthesis (nt06035)

Comment
* Same as: G00056

Cross-references
* PubChem: 497619835
